Curated model of A. baumannii ATCC 19606 (BioModels MODEL2406250008): Inositol phosphate metabolism
Organism: Acinetobacter baumannii ATCC 19606 = CIP 70.34 = JCM 6841
4 reactions and 3 genes.

reaction | equation | compartment | EC | gene rule | PMID
3-Oxopropanoate:NAD+ oxidoreductase (decarboxylating, CoA-acetylating) | 3-Oxopropanoate + CoA + NAD+ -> Acetyl-CoA + CO2 + NADH + H+ | cytoplasm | 1.2.1.18, 1.2.1.27 | PROKKA_02391 or PROKKA_01001 | -
1D-myo-inositol 1-phosphate phosphohydrolase | H2O + Inositol 1-phosphate <-> Orthophosphate + myo-Inositol | cytoplasm | 3.1.3.25 | PROKKA_01537 | -
1D-myo-inositol 4-phosphate phosphohydrolase | H2O + myo-Inositol 4-phosphate <-> Orthophosphate + myo-Inositol | cytoplasm | 3.1.3.25 | PROKKA_01537 | -
1D-myo-inositol 3-phosphate phosphohydrolase | H2O + 1D-myo-Inositol 3-phosphate <-> Orthophosphate + myo-Inositol | cytoplasm | 3.1.3.25 | PROKKA_01537 | -

Genes: PROKKA_02391, PROKKA_01001, PROKKA_01537